Regulon: pilA regulon
Species: Pseudomonas aeruginosa PAO1
Database: Abasy Atlas
Regulator gene: PA4525, type 4 fimbrial protein PilA

Repressed targets (1):
- pilA (PA4525), type 4 fimbrial PilA: strong evidence
